Organism: Mus musculus
Source: PhosphoSitePlus regulatory sites

Modified sites with a known effect (8):
- S203 phosphorylation: GVRRRRLsNVSLTGL | function: enzymatic activity, induced | PMID 9765302
- S403 phosphorylation: EDSNRTIsPSTSNNI | function: enzymatic activity, inhibited | note: in vitro | PMID 19135240
- S407 phosphorylation: RTISPSTsNNIPLMR | function: enzymatic activity, inhibited | note: in vitro | PMID 19135240
- S427 phosphorylation: KHTKRRSsTVMKEGW | function: intracellular localization; enzymatic activity, inhibited | process: cell growth, inhibited; transcription, inhibited; signaling pathway regulation | PMID 24643961
- Y469 phosphorylation: NDTGSRYyKEIPLSE | domain PH | function: enzymatic activity, induced | PMID 15084589
- S744 phosphorylation: ARIIGEKsFRRSVVG | domain Pkinase | function: activity, induced; enzymatic activity, induced | PMID 10473617; 10867018; 12407104; 15084589; 15590638; 15623513; 34478715; 9765302
- S748 phosphorylation: GEKSFRRsVVGTPAY | domain Pkinase | function: activity, induced; enzymatic activity, induced | PMID 10473617; 10867018; 12407104; 15084589; 15590638; 15623513; 34478715
- S916 phosphorylation: KALSERVsIL_____ | function: molecular association, regulation; protein conformation; enzymatic activity, induced | process: cell motility, altered; cytoskeletal reorganization | protein binding: ITGB1 (induced) | PMID 10473617; 10867018; 17485491; 24643961

Protein: Prkd1 (protein kinase D1)
Protein type: Autophagy; EC 2.7.11.13; KINASE; Kinase, protein; Motility/polarity/chemotaxis; Protein kinase, CAMK; Protein kinase, Ser/Thr (non-receptor)
UniProt: Q62101
